Reaction: L-proline:NADP+ 5-oxidoreductase
KEGG reaction R01251

Equation
L-Proline + NADP+ <=> (S)-1-Pyrroline-5-carboxylate + NADPH + H+

Compounds
* NADPH (C00005, C21H30N7O17P3)
* NADP+ (C00006, C21H29N7O17P3)
* H+ (C00080, H)
* L-Proline (C00148, C5H9NO2)
* (S)-1-Pyrroline-5-carboxylate (C03912, C5H7NO2)

Substrate-product pairs
* NADPH / NADP+ (RC00001)
* L-Proline / (S)-1-Pyrroline-5-carboxylate (RC00083)

Pathways
* Arginine and proline metabolism (map00330)
* Metabolic pathways (map01100)
* Biosynthesis of secondary metabolites (map01110)
* Biosynthesis of amino acids (map01230)

Modules
* Proline biosynthesis, glutamate => proline (M00015)
* Proline metabolism (M00972)

Enzymes
* pyrroline-5-carboxylate reductase (EC 1.5.1.2)

Orthologs
* pyrroline-5-carboxylate reductase (proC, K00286): human PYCR2, PYCR1, PYCR3; budding yeast PRO3; Arabidopsis P5CR; E. coli proC

Comment
* NADH (see R01248)

Cross-references
* RHEA: 14112
